# Avermectin B2b aglycone + S-Adenosyl-L-methionine <=> Avermectin A2b aglycone + S-Adenosyl-L-homocysteine
KEGG reaction R06478

Equation:
Avermectin B2b aglycone + S-Adenosyl-L-methionine <=> Avermectin A2b aglycone + S-Adenosyl-L-homocysteine

Compounds:
  S-Adenosyl-L-methionine (C00019, C15H22N6O5S)
  S-Adenosyl-L-homocysteine (C00021, C14H20N6O5S)
  Avermectin B2b aglycone (C11955, C33H48O9)
  Avermectin A2b aglycone (C11956, C34H50O9)

Substrate-product pairs:
  S-Adenosyl-L-methionine / S-Adenosyl-L-homocysteine (RC00003)
  Avermectin B2b aglycone / Avermectin A2b aglycone (RC00466)

Pathways:
  Biosynthesis of 12-, 14- and 16-membered macrolides (map00522)

Enzymes:
  (EC 2.1.1.-)

Orthologs:
  avermectin B 5-O-methyltransferase (aveD, K14374)

Comment:
  C5-O-methyltransferase,AveD
